pathway: Cofactors, Vitamins, Prosthetic Groups, Pigments

ModelSEED model template for mycobacteria. Each reaction is followed by the functional roles that bring it into a model.

S-Adenosyl-L-methionine + H+ + Cobalt-precorrin 2 <=> S-Adenosyl-homocysteine + Cobalt-precorrin 3 (rxn04046; conditional)
  requires: Cobalt-precorrin-2 C20-methyltransferase (EC 2.1.1.130)
NADP + S-(Hydroxymethyl)glutathione <=> NADPH + H+ + S-Formylglutathione (rxn04938; conditional)
  requires: Glutathione-dependent formaldehyde dehydrogenase (EC 1.2.1.1) OR S-(hydroxymethyl)glutathione dehydrogenase (EC 1.1.1.284)
S-Adenosyl-L-methionine + UroporphyrinogenIII <=> S-Adenosyl-homocysteine + H+ + Precorrin 1 (rxn05005; conditional)
  requires: Uroporphyrinogen-III methyltransferase (EC 2.1.1.107)
S-Adenosyl-L-methionine + Precorrin 1 <=> S-Adenosyl-homocysteine + Precorrin 2 (rxn05006; conditional)
  requires: Uroporphyrinogen-III methyltransferase (EC 2.1.1.107)
ATP + CoA + H+ + fa1 => PPi + AMP + fa1coa (rxn05247; conditional)
  requires: Long-chain-fatty-acid--CoA ligase (EC 6.2.1.3)
ATP + CoA + H+ + fa4 => PPi + AMP + fa4coa (rxn05248; conditional)
  requires: Long-chain-fatty-acid--CoA ligase (EC 6.2.1.3)
ATP + CoA + H+ + fa3 => PPi + AMP + fa3coa (rxn05249; conditional)
  requires: Long-chain-fatty-acid--CoA ligase (EC 6.2.1.3)
ATP + CoA + H+ + fa6 => PPi + AMP + fa6coa (rxn05250; conditional)
  requires: Long-chain-fatty-acid--CoA ligase (EC 6.2.1.3)
ATP + CoA + H+ + fa12 => PPi + AMP + fa12coa (rxn05251; conditional)
  requires: Long-chain-fatty-acid--CoA ligase (EC 6.2.1.3)
ATP + CoA + H+ + fa11 => PPi + AMP + fa11coa (rxn05252; conditional)
  requires: Long-chain-fatty-acid--CoA ligase (EC 6.2.1.3)
ATP + CoA + Myristic acid => PPi + AMP + Myristoyl-CoA (rxn05736; conditional)
  requires: Long-chain-fatty-acid--CoA ligase (EC 6.2.1.3)
S-Adenosyl-L-methionine + S + Dethiobiotin => L-Methionine + H+ + BIOT + 5'-Deoxyadenosine (rxn08180; conditional)
  requires: Biotin synthase (EC 2.8.1.6)
H2O [inside] + ATP [inside] + BIOT [outside] => ADP [inside] + Phosphate [inside] + H+ [inside] + BIOT [inside] (rxn05223; conditional)
  requires: Substrate-specific component BioY of biotin ECF transporter
3 Fumarate + ProtoporphyrinogenIX <=> 3 Succinate + Protoporphyrin (rxn09180; conditional)
  requires: Protoporphyrinogen IX oxidase, oxygen-independent, HemG (EC 1.3.-.-)
ATP + CoA + H+ + octadecenoate => PPi + AMP + Octadecenoyl-CoA (rxn09448; conditional)
  requires: Long-chain-fatty-acid--CoA ligase (EC 6.2.1.3)
ATP + CoA + ocdca => PPi + AMP + strcoa (rxn09449; conditional)
  requires: Long-chain-fatty-acid--CoA ligase (EC 6.2.1.3)
H2O + 2 ATP + 2 L-Glutamine + Hydrogenobyrinate <=> 2 ADP + PPi + 2 L-Glutamate + H+ + Hydrogenobyrinate diamide (rxn11544; conditional)
  requires: Cobyrinic acid A,C-diamide synthase
ATP + L-Glutamate + 10-Formyltetrahydrofolate => ADP + Phosphate + H+ + 10-Formyl-THF-L-glutamate (rxn01210; conditional)
  requires: Folylpolyglutamate synthase (EC 6.3.2.17) AND Dihydrofolate synthase (EC 6.3.2.12)
0.5 O2 + H+ + Precorrin 3A <=> Precorrin 3B (rxn11545; conditional)
  requires: Cobalamin biosynthesis protein CobG
H2O + NAD + Mg-Protoporphyrin IX 13-monomethyl ester <=> NADH + H+ + 13(1)-Hydroxy-Mg-protoporphyrin IX 13-monomethyl ester (rxn11940; conditional)
  requires: Mg-protoporphyrin IX monomethyl ester oxidative cyclase (anaerobic) (EC 1.14.13.81)
NAD + 13(1)-Hydroxy-Mg-protoporphyrin IX 13-monomethyl ester <=> NADH + H+ + 13(1)-Oxo-Mg-protoporphyrin IX 13-monomethyl ester (rxn11941; conditional)
  requires: Mg-protoporphyrin IX monomethyl ester oxidative cyclase (anaerobic) (EC 1.14.13.81)
H2O [inside] + ATP [inside] + Vitamin B12 [outside] => ADP [inside] + Phosphate [inside] + H+ [inside] + Vitamin B12 [inside] (rxn05187; conditional)
  requires: Vitamin B12 ABC transporter, ATPase component BtuD AND Vitamin B12 ABC transporter, permease component BtuC AND Vitamin B12 ABC transporter, B12-binding component BtuF
H2O [inside] + ATP [inside] + Vitamin B12r [outside] => ADP [inside] + Phosphate [inside] + H+ [inside] + Vitamin B12r [inside] (rxn05515; conditional)
  requires: Vitamin B12 ABC transporter, ATPase component BtuD AND Vitamin B12 ABC transporter, permease component BtuC AND Vitamin B12 ABC transporter, B12-binding component BtuF